IQGAP2 (IQ motif containing GTPase activating protein 2)
Signalling relations curated in SPIKE. Organism: Homo sapiens.

- Interacts with: RAC1 [PMID 8702968]; UBAC1 (IP) [PMID 17353931]; RELA (Y2H) [PMID 14743216, 17145710]; MAP3K3 (Y2H) [PMID 14743216, 17145710]; CDC42 [PMID 8702968]; NFKBIB (Y2H) [PMID 14743216, 17145710]